Organism: Homo sapiens

Regulation collected from pathway and interaction resources:
- IGF1R (Insulin-like growth factor 1 receptor) acts on [this gene product] [HPRD, PhosphoPoint; PMID 11423532]
- MYC (Myc proto-oncogene protein) inhibits [this gene product] [SPIKE; PMID 17093053]
- AR (Androgen receptor) regulates transcription of [this gene product] [HTRIdb; PMID 20610535]
- STAT6 (Signal transducer and activator of transcription 6) regulates transcription of [this gene product] [PAZAR; PMID 21828071]
- Binding partners, no direction known: ANKFY1 [HINT, IntAct, Lit-BM-17; PMID 22284051, 27189942]; [this gene product] [HINT, HuRI, IntAct, Lit-BM-17; PMID 12121420, 16251358, 32296183]; EHD3 [HINT, HPRD, HuRI, IntAct, Lit-BM-17; PMID 12121420, 16251358, 26226295, 33961781, 32296183]; MICALL1 [HINT, IntAct; PMID 19864458, 20106972, 22456504, 27189942, 33961781, 22284051]; RAB11FIP2 [HINT, KEGG, Lit-BM-17, Wang; PMID 16251358, 20329706]; RBSN [HINT, HPRD, IntAct, KEGG, LMPID, Lit-BM-17, Wang; PMID 15020713, 16251358, 20329706, 33961781]; SNAP29 [HINT, HPRD, HuRI, IntAct, Lit-BM-17; PMID 11423532, 15371016, 33961781, 32296183]; STON2 [DOMINO, SPIKE; PMID 18200045]

Intercellular roles and location: intracellular, plasma membrane

Target: EHD1
Identifier: Q9H4M9
Protein name: EH domain-containing protein 1